ADRA1D-SNTA1 complex
Homo sapiens, CORUM

Functions: G protein-coupled receptor signaling pathway; regulation of blood pressure; adrenergic receptor signaling pathway
Disease: alpha1-Adrenergic receptors are G protein-coupled receptors that mediate various important physiological functions of norepinephrine (NE) and epinephrine, particularly in the cardiovascular system where they are responsible for regulating vascular tone and peripheral resistance. All three subtypes (ADRA1A, ADRA1B, ADRA1D) are important for the regulation of blood pressure (PMID: 16533813).
Cell line: HEK293 cells
Purification: coimmunoprecipitation
Reference: PMID 16533813

Subunits (2):
- ADRA1D (adrenoceptor alpha 1D): Alpha-1D adrenergic receptor
- SNTA1 (syntrophin alpha 1): Alpha-1-syntrophin
